Ligand: PCDHGA4
Organism: Homo sapiens
Protein name: Protocadherin gamma-A4

Receptors in cell-cell communication lists:
PCDHGA4 (Protocadherin gamma-A4): listed by CellChatDB v2, ConnectomeDB2025; PCDH signalling; cell-cell contact; inferred from the human pair; PMID 35253643, 32694982, 25171406